Pathway: lipid IV(A) biosynthesis
Organism: Escherichia coli O139:H28 (strain E24377A / ETEC)

Class: Glycolipid biosynthesis

Sub-pathway: lipid IV(A) from (3R)-3-hydroxytetradecanoyl-[acyl-carrier-protein] and UDP-N-acetyl-alpha-D-glucosamine
Step 1 of 6: Acyl-[acyl-carrier-protein]--UDP-N-acetylglucosamine O-acyltransferase, gene lpxA (EcE24377A_0185), UniProt A7ZHS1, EC 2.3.1.129
  a (3R)-hydroxyacyl-[ACP] + UDP-N-acetyl-alpha-D-glucosamine = a UDP-3-O-[(3R)-3-hydroxyacyl]-N-acetyl-alpha-D-glucosamine + holo-[ACP] [RHEA:67812]
  Location: Cytoplasm
  Function: Involved in the biosynthesis of lipid A, a phosphorylated glycolipid that anchors the lipopolysaccharide to the outer membrane of the cell.
  Evidence for the pathway: by sequence model
Step 2 of 6: UDP-3-O-acyl-N-acetylglucosamine deacetylase, gene lpxC (EcE24377A_0098), UniProt A7ZHI7, EC 3.5.1.108
  a UDP-3-O-[(3R)-3-hydroxyacyl]-N-acetyl-alpha-D-glucosamine + H2O = a UDP-3-O-[(3R)-3-hydroxyacyl]-alpha-D-glucosamine + acetate [RHEA:67816]
  Cofactors: Zn(2+)
  Evidence for the pathway: by sequence model
Step 4 of 6: UDP-2,3-diacylglucosamine hydrolase, gene lpxH (EcE24377A_0563), UniProt A7ZIT3, EC 3.6.1.54
  UDP-2-N,3-O-bis[(3R)-3-hydroxytetradecanoyl]-alpha-D-glucosamine + H2O = 2-N,3-O-bis[(3R)-3-hydroxytetradecanoyl]-alpha-D-glucosaminyl 1-phosphate + UMP + 2 H(+) [RHEA:25213]
  Cofactors: Mn(2+)
  Location: Cell inner membrane; Peripheral membrane protein; Cytoplasmic side
  Function: Hydrolyzes the pyrophosphate bond of UDP-2,3-diacylglucosamine to yield 2,3-diacylglucosamine 1-phosphate (lipid X) and UMP by catalyzing the attack of water at the alpha-P atom. Involved in the biosynthesis of lipid A, a phosphorylated glycolipid that anchors the lipopolysaccharide to the outer membrane of the cell.
  Evidence for the pathway: by sequence model
Step 5 of 6: Lipid-A-disaccharide synthase, gene lpxB (EcE24377A_0186), UniProt A7ZHS2, EC 2.4.1.182
  2-N,3-O-bis[(3R)-3-hydroxytetradecanoyl]-alpha-D-glucosaminyl 1-phosphate + UDP-2-N,3-O-bis[(3R)-3-hydroxytetradecanoyl]-alpha-D-glucosamine = lipid A disaccharide (E. coli) + UDP + H(+) [RHEA:22668]
  a lipid X + a UDP-2-N,3-O-bis[(3R)-3-hydroxyacyl]-alpha-D-glucosamine = a lipid A disaccharide + UDP + H(+) [RHEA:67828]
  Evidence for the pathway: by sequence model
Step 6 of 6: Tetraacyldisaccharide 4'-kinase, gene lpxK (EcE24377A_1013), UniProt A7ZK04, EC 2.7.1.130
  a lipid A disaccharide + ATP = a lipid IVA + ADP + H(+) [RHEA:67840]
  Evidence for the pathway: by sequence model
